Reaction: glycerol:NADP+ oxidoreductase (D/L-glyceraldehyde-forming)
KEGG reaction R10563

[Equation]
L-Glyceraldehyde + NADPH + H+ <=> Glycerol + NADP+

[Compounds]
  NADPH (C00005, C21H30N7O17P3)
  NADP+ (C00006, C21H29N7O17P3)
  H+ (C00080, H)
  Glycerol (C00116, C3H8O3)
  L-Glyceraldehyde (C02426, C3H6O3)

[Substrate-product pairs]
  NADPH / NADP+ (RC00001)
  Glycerol / L-Glyceraldehyde (RC00099)

[Pathways]
  Pentose and glucuronate interconversions (map00040)
  Metabolic pathways (map01100)

[Modules]
  D-Galacturonate degradation (fungi), D-galacturonate => glycerol (M00630)

[Enzymes]
  D/L-glyceraldehyde reductase (EC 1.1.1.372)

[Orthologs]
  L-glyceraldehyde reductase (GAAD, K18107)

[Cross-references]
  RHEA: 38114
